anhydrovitamin A
Homo sapiens, Comparative Toxicogenomics Database, MeSH C031469

Effects on cell and tissue processes:
- 14-hydroxy-4,14-retro-retinol inhibits the reaction [[[anhydrovitamin A results in increased positive regulation of reactive oxygen species biosynthetic process] which results in increased abundance of Reactive Oxygen Species] which results in increased cell death], in Precursor Cells, B-Lymphoid, Cell Line (PMID 10463596)
- 1,5-dihydroxyisoquinoline inhibits the reaction [anhydrovitamin A results in increased cell death], in Jurkat Cells (PMID 18676402)
- alpha-Tocopherol inhibits the reaction [[[anhydrovitamin A results in increased positive regulation of reactive oxygen species biosynthetic process] which results in increased abundance of Reactive Oxygen Species] which results in increased cell death], in Precursor Cells, B-Lymphoid, Cell Line (PMID 10463596)
- [anhydrovitamin A co-treated with Vitamin A deficiency] results in increased cell death, in Jurkat Cells (PMID 18676402)
- [[anhydrovitamin A results in increased positive regulation of reactive oxygen species biosynthetic process] which results in increased abundance of Reactive Oxygen Species] which results in increased cell death, in Precursor Cells, B-Lymphoid, Cell Line (PMID 10463596)
- Oxygen deficiency inhibits the reaction [anhydrovitamin A results in increased cell death], in Jurkat Cells (PMID 18676402)
- Vitamin A inhibits the reaction [anhydrovitamin A results in increased cell death], in Jurkat Cells (PMID 18676402)
- Vitamin A inhibits the reaction [[[anhydrovitamin A results in increased positive regulation of reactive oxygen species biosynthetic process] which results in increased abundance of Reactive Oxygen Species] which results in increased cell death], in Precursor Cells, B-Lymphoid, Cell Line (PMID 10463596)
- [Vitamin A deficiency co-treated with anhydrovitamin A] results in decreased regulation of mitochondrial membrane potential, in Jurkat Cells (PMID 18676402)
- 6-hydroxy-2,5,7,8-tetramethylchroman-2-carboxylic acid inhibits the reaction [anhydrovitamin A results in increased response to oxidative stress], in Jurkat Cells (PMID 18676402)
- anhydrovitamin A results in increased response to oxidative stress, in Jurkat Cells (PMID 18676402)
- Carbonyl Cyanide m-Chlorophenyl Hydrazone inhibits the reaction [anhydrovitamin A results in increased response to oxidative stress], in Jurkat Cells (PMID 18676402)
- myxothiazol inhibits the reaction [anhydrovitamin A results in increased response to oxidative stress], in Jurkat Cells (PMID 18676402)
- Vitamin A inhibits the reaction [anhydrovitamin A results in increased response to oxidative stress], in Jurkat Cells (PMID 18676402)
